7,8-dihydroneopterin triphosphate biosynthesis in Serratia proteamaculans (strain 568)

Class: Cofactor biosynthesis

Sub-pathway: 7,8-dihydroneopterin triphosphate from GTP
Step 1 of 1: GTP cyclohydrolase 1, gene folE (Spro_1560), UniProt A8GC24, EC 3.5.4.16
  GTP + H2O = 7,8-dihydroneopterin 3'-triphosphate + formate + H(+) [RHEA:17473]
  Evidence for the pathway: by sequence model
Step 1 of 1: GTP cyclohydrolase FolE2, gene folE2 (Spro_2628), UniProt A8GF39, EC 3.5.4.16
  GTP + H2O = 7,8-dihydroneopterin 3'-triphosphate + formate + H(+) [RHEA:17473]
  Evidence for the pathway: by sequence model
